CTP biosynthesis via de novo pathway in Bradyrhizobium sp. (strain ORS 278)

Class: Pyrimidine metabolism

Sub-pathway: UDP from UMP (UMPK route)
Step 1 of 1: Uridylate kinase, gene pyrH (BRADO4138), UniProt A4YVG4, EC 2.7.4.22
  UMP + ATP = UDP + ADP [RHEA:24400]
  Regulation: Inhibited by UTP.
  Location: Cytoplasm
  Function: Catalyzes the reversible phosphorylation of UMP to UDP.
  Evidence for the pathway: by sequence model

Sub-pathway: CTP from UDP
Step 2 of 2: CTP synthase, gene pyrG (BRADO4103), UniProt A4YVC9, EC 6.3.4.2
  UTP + L-glutamine + ATP + H2O = CTP + L-glutamate + ADP + phosphate + 2 H(+) [RHEA:26426]
  L-glutamine + H2O = L-glutamate + NH4(+) [RHEA:15889]
  UTP + NH4(+) + ATP = CTP + ADP + phosphate + 2 H(+) [RHEA:16597]
  Regulation: Allosterically activated by GTP, when glutamine is the substrate; GTP has no effect on the reaction when ammonia is the substrate. The allosteric effector GTP functions by stabilizing the protein conformation that binds the tetrahedral intermediate(s) formed during glutamine hydrolysis. Inhibited by the product CTP, via allosteric rather than competitive inhibition.
  Evidence for the pathway: by sequence model
